Organism: Dechloromonas aromatica (strain RCB)

Sub-pathway: deamido-NAD(+) from nicotinate D-ribonucleotide
Step 1 of 1: Probable nicotinate-nucleotide adenylyltransferase, gene nadD (Daro_0169), UniProt Q47JQ3, EC 2.7.7.18
  nicotinate beta-D-ribonucleotide + ATP + H(+) = deamido-NAD(+) + diphosphate [RHEA:22860]
  Function: Catalyzes the reversible adenylation of nicotinate mononucleotide (NaMN) to nicotinic acid adenine dinucleotide (NaAD).
  Evidence for the pathway: by sequence model

Pathway: NAD(+) biosynthesis (cofactor biosynthesis) in Dechloromonas aromatica (strain RCB).
